Receptor: TMEM222
Organism: Homo sapiens
Protein name: Transmembrane protein 222

Ligands in cell-cell communication lists:
- PRSS23 (Serine protease 23): listed by EMBRACE (via LIANA), LRdb, OmniPath ligrecextra, Ramilowski 2015, iTALK; literature supported; PMID 16169070, 17145710